# HOXC6
Organism: Homo sapiens
Identifier: P09630
Protein name: Homeobox protein Hox-C6

Regulation collected from pathway and interaction resources:
1. HELLS (Lymphoid-specific helicase) inhibits HOXC6 [SPIKE; PMID 20161795]
2. HMGB1 (High mobility group protein B1) activates HOXC6 [SIGNOR; PMID 8890171]
3. MEN1 (Menin) activates HOXC6 [SPIKE; PMID 14992727]
4. ESR1 (Estrogen receptor) induces transcription of HOXC6 [ExTRI, HTRIdb, NTNU.Curated; PMID 21683083, 18414489]
5. ESR2 (Estrogen receptor beta) induces transcription of HOXC6 [ExTRI, NTNU.Curated; PMID 21683083]
6. KDM6A (Lysine-specific demethylase 6A) induces transcription of HOXC6 [SIGNOR; PMID 24561908]
7. KMT2B (Histone-lysine N-methyltransferase 2B) induces transcription of HOXC6 [ExTRI, TRRUST; PMID 21683083]
8. KMT2C (Histone-lysine N-methyltransferase 2C) induces transcription of HOXC6 [TRRUST; PMID 21683083]
9. KMT2D (Histone-lysine N-methyltransferase 2D) induces transcription of HOXC6 [TRRUST; PMID 21683083]

Intercellular roles and location: intracellular